TRNA-queuosine biosynthesis in Thermotoga petrophila (strain ATCC BAA-488 / DSM 13995 / JCM 10881 / RKU-1)

Class: tRNA modification

Member: S-adenosylmethionine:tRNA ribosyltransferase-isomerase, gene queA (Tpet_0344), UniProt A5IJK0, EC 2.4.99.17
  7-aminomethyl-7-carbaguanosine(34) in tRNA + S-adenosyl-L-methionine = epoxyqueuosine(34) in tRNA + adenine + L-methionine + 2 H(+) [RHEA:32155]
  Location: Cytoplasm
  Evidence for the pathway: by sequence model
Member: NADPH-dependent 7-cyano-7-deazaguanine reductase, gene queF (Tpet_0138), UniProt A5IIZ4, EC 1.7.1.13
  7-aminomethyl-7-carbaguanine + 2 NADP(+) = 7-cyano-7-carbaguanine + 2 NADPH + 3 H(+) [RHEA:13409]
  Location: Cytoplasm
  Function: Catalyzes the NADPH-dependent reduction of 7-cyano-7-deazaguanine (preQ0) to 7-aminomethyl-7-deazaguanine (preQ1).
  Evidence for the pathway: by sequence model
Member: Queuine tRNA-ribosyltransferase, gene tgt (Tpet_1231), UniProt A5IM22, EC 2.4.2.29
  7-aminomethyl-7-carbaguanine + guanosine(34) in tRNA = 7-aminomethyl-7-carbaguanosine(34) in tRNA + guanine [RHEA:24104]
  Cofactors: Zn(2+)
  Evidence for the pathway: by sequence model
